NK Cell Chemotaxis
Rostock disease maps (immune cells, liver, lysosome). Organism: Homo sapiens.

Steps:
- CXCL1 activates CXCR2 [NK cell] (CXCL1 (previously known as GRO1 oncogene; NAP-3; MSGA-alpha) (Richmond A et al, 1988) is expressed by neutrophils, macrophages and epithelial cells and possesses neutrophil chemoattractant activity. It is secreted by melanoma cells and is implicated in melanoma pathogenesis.; PMID 2970963, 22633458)
- CXCR2 [NK cell] => g proteins (GNG:GNA:GNB) [NK cell] (PMID 18711432)
- g proteins (GNG:GNA:GNB) [NK cell] => gna [NK cell] + s157 (GNG:GNB) [NK cell] (dissociation; GPCR signaling is terminated by the family of regulator of G-protein signaling (RGS) proteins, the function of which has mainly been attributed to their ability to interact with G-α subunits of heterotrimeric G proteins. RGS proteins are GAPs that enhance the rate of GTP hydrolysis of G-α subunits.; PMID 26635408, 31292161)
- s157 (GNG:GNB) [NK cell] activates s310 (PLCG1:PLCG2) [NK cell]
- pip2 [NK cell] => ip3 [NK cell] + dag [NK cell] (dissociation; catalysed by s310 (PLCG1:PLCG2) [NK cell]; G beta gamma subunits activate phospholipase C gamma, to PIP2, andIP3, and a rapid increase in cytosolic Ca+2 or to diacylglycerol, inositol-1-4,5-triphosphate, Protein Kinase C (PKC) and inflammatory gene expression.; PMID 31292161)
- dag [NK cell] activates protein kinases c [NK cell]
- protein kinases c [NK cell] may activate regulation of acute inflammatory response [NK cell]
- ip3 [NK cell] activates ca2+ [NK cell] (PMID 7511641)
- ca2+ [NK cell] may activate cell motility [NK cell] (PMID 15992538)
- ca2+ [NK cell] => Ca2+ (transport)
- gna [NK cell] inhibits cyclic amp [NK cell] (Common GPCR signaling pathways include Gαi-mediated cyclic AMP inhibition.; PMID 31096719)
- CCL28 activates CCR10 [NK cell] (CCR10 is the receptor for two homeostatic chemokines: CCL27 (previously called CTACK) and CCL28 (previously called MEC).; PMID 24218476)
- CCR10 [NK cell] may activate nk cell response [NK cell] (NK cells migrate toward the concentration gradients of CCR10 ligands.; PMID 27807435)
- CCR10 [NK cell] => g proteins (GNG:GNA:GNB) [NK cell] (PMID 18711432)
- CCL8 activates CCR1 [NK cell] (PMID 9143704)
- CCR1 [NK cell] may activate nk cell response [NK cell] (NK cells migrate toward the concentration gradients of CCR1 ligands.; PMID 27807435)
- CCR1 [NK cell] => g proteins (GNG:GNA:GNB) [NK cell] (PMID 18711432)
- CCL16 activates CCR1 [NK cell] (Human CC chemokine liver-expressed chemokine/CCL16 is a functional ligand for CCR1.; PMID 24218476)
- CCL23 activates CCR1 [NK cell] (CCR1 is broadly expressed on both hematopoietic and nonhematopoietic cells and binds promiscuously to the inflammatory CC chemokine CCL23.; PMID 24218476)
- monomethyl fumarate may activate CCR10 [NK cell] (Monomethyl fumarate upregulates the expression of chemokines receptor 10 (CCR10) on the surface of human IL-2-activated NK cells. This is corroborated with increased chemotaxis of these cells toward the concentration gradients of the ligands for CCR10, namely CCL27 and CCL28; PMID 27807435)
- monomethyl fumarate may activate CXCR3 [NK cell] (Monomethyl fumarate upregulates the expression of CXCR3 on NK cells.; PMID 27807435)
- CXCR3 [NK cell] may activate nk cell response [NK cell] (Dimethyl fumarate or monomethyl fumarate upregulates the expression of CXCR3 on NK cells and induces their chemotaxis toward the corresponding chemokines.; PMID 27807435)
- CXCR3 [NK cell] => g proteins (GNG:GNA:GNB) [NK cell] (PMID 18711432)
- CXCL2 activates CXCR2 [NK cell] (CXCL2 (MIP2-alpha;Gro-beta;Gro-2) (Iida N and Grotendorst GR, 1990; Haskill S et al, 1990) is closely related to CXCL1 (90% amino acid sequence). It is secreted by monocytes and macrophages and attracts polymorphonuclear leukocytes and hematopoietic stem cells.; PMID 2078213, 22633458)
- MIF activates CXCR2 [NK cell] (Macrophage migration inhibitory factor (MIF) is an evolutionary conserved cytokine with proinflammatory functions, and has also been claimed to be a non-canonical CXCR2 ligand.; PMID 22633458)
- CXCL5 activates CXCR2 [NK cell] (PMID 22633458)
- CXCL16 activates CXCR6 [NK cell] (CXCR6 has a monogamous relationship with CXCL16.; PMID 24218476)
- CXCR6 [NK cell] => g proteins (GNG:GNA:GNB) [NK cell] (PMID 18711432)
- CCL3 activates CCR1 [NK cell] (PMID 9143704)
- CCL27 activates CCR10 [NK cell] (CCR10 is the receptor for two homeostatic chemokines: CCL27 (previously called CTACK) and CCL28 (previously called MEC).; PMID 24218476)
- CCL19 activates CCRL2 [NK cell] (CCRL2 binds the chemokine CCL19 with an affinity similar to the binding of CCL19 to its other receptor CCR7. CCRL2 may have a role in modulating chemokine-triggered immune responses by capturing and internalizing CCL19.; PMID 20002784)
- CCL7 activates CCR1 [NK cell] (PMID 9143704)
- dimethyl fumarate may activate CCR10 [NK cell] (Dimethyl fumarate upregulates the expression of chemokines receptor 10 (CCR10) on the surface of human IL-2-activated NK cells. This is corroborated with increased chemotaxis of these cells toward the concentration gradients of the ligands for CCR10, namely CCL27 and CCL28; PMID 27807435)
- dimethyl fumarate may activate CXCR3 [NK cell] (Dimethyl fumarate upregulates the expression of CXCR3 on NK cells.; PMID 27807435)
- CCL15 activates CCR1 [NK cell] (PMID 22633458)
- CCL3L1 activates CCR1 [NK cell]
- CXCL13 activates CXCR3 [NK cell] (PMID 22633458)
- CXCL8 activates CXCR1 [NK cell] (CXCL8 (interleukin-8, IL-8) (Matsushima K et al, 1988)can bind CXCR1 in humans and elicit various effects.; PMID 3260265)
- CXCL8 activates CXCR2 [NK cell] (CXCR2 (High affinity interleukin-8 receptor B) (Murphy PM and Tiffany HL, 1991) is closely related to CXCR1 and binding of IL-8 to the receptor causes activation of neutrophils.; PMID 22633458)
- CXCR1 [NK cell] => g proteins (GNG:GNA:GNB) [NK cell] (PMID 18711432)
- CXCL11 activates CXCR3 [NK cell] (PMID 22633458)
- CXCL3 activates CXCR2 [NK cell] (PMID 22633458)
- CX3CL1 activates CX3CR1 [NK cell] (Fractalkine is the only known chemokine shown tomediate strong cell adhesion mediated viain vitrobindingto its receptor, a member of the TM7 family of receptors. Monocytes, natural killer cells, T cells, and microglia express the CX3CR1 receptor, migrate in response to fractalkine, and adhere to immobilized fractalkine in vitro.; PMID 11238035, 22633458)
- CX3CR1 [NK cell] => g proteins (GNG:GNA:GNB) [NK cell] (PMID 18711432)
- CCL26 activates CX3CR1 [NK cell] (PMID 22633458)
- CXCL6 activates CXCR1 [NK cell] (CXCL6 (Rovai LE et al, 1997) can bind CXCR1 in humans and elicit various effects.; PMID 9164944)
- CXCL6 activates CXCR2 [NK cell] (PMID 22633458)
- glatiramer acetate may activate CCR10 [NK cell] (Glatiramer acetate upregulates the expression of chemokines receptor 10 (CCR10) on the surface of human IL-2-activated NK cells. This is corroborated with increased chemotaxis of these cells toward the concentration gradients of the ligands for CCR10, namely CCL27 and CCL28; PMID 27807435)
- glatiramer acetate may activate CCR1 [NK cell] (GA upregulated the expression of CCR1 on the surface of activated NK cells.; PMID 27807435)
- CCL14 activates CCR1 [NK cell] (PMID 22633458)
- CXCL9 activates CXCR3 [NK cell] (A new human 7TM receptor that recognizes the CXC chemokines IP10 and Mig (CXCL9) has recently been cloned and termed CXCR3.; PMID 9143704)
- CCL5 activates CCR1 [NK cell] (PMID 9143704)
- CXCL10 activates CXCR3 [NK cell] (PMID 22633458)
- atp [NK cell] => cyclic amp [NK cell] (.PGI2 and NO are released from endothelial cells and stimulate the activation of cyclic AMP; PMID 26635408)
- prkca:ca:4xps (PRKCA:Ca2+:4xPS) [NK cell] activates regulation of actin cytoskeleton reorganization [NK cell]

Genes: PLCG1, PLCG2, PRKCA, CCL16, CCL5, CCL3L1, CCL14, CCL7, CCL3, CCL26, CCL23, CCL15, CCL28, CCL27, CCL8, CCL19, CXCL11, CXCL9, CXCL10, CXCL13, CXCL16, CCR10, CXCR3, CCR1, CXCR6, CX3CR1, CXCR1, CCRL2, CXCL6, CXCL8, CX3CL1, MIF, CXCL1, CXCL5, CXCL3, CXCL2, CXCR2

Small molecules and drugs: Ca2+, 4xPS, dimethyl fumarate, glatiramer acetate, monomethyl fumarate, atp, cyclic amp, pip2, ip3, dag, ca2+

Outcomes and processes: regulation of acute inflammatory response, regulation of actin cytoskeleton reorganization, cell motility, nk cell response